3,8-divinyl-chlorophyllide a biosynthesis II (anaerobic) (MetaCyc pathway; reactions matched in BKMS-react)

- uroporphyrinogen decarboxylase (EC 4.1.1.37) [Homo sapiens UROD; Mus musculus Urod; Saccharomyces cerevisiae S288C HEM12; Escherichia coli K-12 hemE; Arabidopsis thaliana HEME1, HEME2; Bacillus subtilis subsp. subtilis str. 168 hemE]: uroporphyrinogen III = coproporphyrinogen III + 4 CO2
   note: natural substrates
   ids: KEGG R03197; MetaCyc UROGENDECARBOX-RXN; BRENDA BR296
- magnesium protoporphyrin IX methyltransferase (EC 2.1.1.11) [Arabidopsis thaliana CHLM]: S-adenosyl-L-methionine + magnesium protoporphyrin IX = S-adenosyl-L-homocysteine + magnesium protoporphyrin IX 13-methyl ester
   note: natural substrates
   ids: KEGG R04237; MetaCyc RXN-MG-PROTOPORPHYRIN-METHYLESTER-SYN; SABIO-RK 3947; BRENDA BR43869
- coproporphyrinogen dehydrogenase (EC 1.3.98.3) [Escherichia coli K-12 hemN]: coproporphyrinogen III + 2 S-adenosyl-L-methionine = protoporphyrinogen IX + 2 CO2 + 2 L-methionine + 2 5'-deoxyadenosine
   note: natural substrates
   ids: KEGG R06895; MetaCyc HEMN-RXN; BRENDA BR48612
- anaerobic magnesium-protoporphyrin IX monomethyl ester cyclase (EC 1.21.98.3); no enzyme assigned: magnesium-protoporphyrin IX 13-monomethyl ester + S-adenosyl-L-methionine + H2O = 131-hydroxy-magnesium-protoporphyrin IX 13-monomethyl ester + 5'-deoxyadenosine + L-methionine
   note: subsequently R06269+R06270; natural substrates
   ids: KEGG R06268; MetaCyc RXN-8797; BRENDA BR51845
- no enzyme assigned; anaerobic magnesium-protoporphyrin IX monomethyl ester cyclase (EC 1.21.98.3): 131-hydroxy-magnesium-protoporphyrin IX 13-monomethyl ester + S-adenosyl-L-methionine = 131-oxo-magnesium-protoporphyrin IX 13-monomethyl ester + 5'-deoxyadenosine + L-methionine
   note: following after R06268, subsequently R06270; natural substrates
   ids: KEGG R06269; MetaCyc RXN-8798; BRENDA BR51846
- anaerobic magnesium-protoporphyrin IX monomethyl ester cyclase (EC 1.21.98.3); no enzyme assigned: 131-oxo-magnesium-protoporphyrin IX 13-monomethyl ester + S-adenosyl-L-methionine = 3,8-divinyl protochlorophyllide a + 5'-deoxyadenosine + L-methionine
   note: following after R06268+R06269; natural substrates
   ids: KEGG R06270; MetaCyc RXN-8799; BRENDA BR51847
- magnesium chelatase (EC 6.6.1.1) [Arabidopsis thaliana CHLD, CHLH, CHLI1, CHLI2]: ATP + protoporphyrin IX + Mg2+ + H2O = ADP + phosphate + Mg-protoporphyrin IX + 2 H+
   note: natural substrates
   ids: KEGG R03877; MetaCyc RXN1F-20; SABIO-RK 3625; BRENDA BR47981
- protoporphyrinogen IX dehydrogenase (quinone) (EC 1.3.5.3) [Escherichia coli K-12 hemG]: protoporphyrinogen IX + 3 menaquinone = protoporphyrin IX + 3 menaquinol
   note: natural substrates
   ids: MetaCyc RXN0-6259; BRENDA BS424978
- ferredoxin:protochlorophyllide reductase (ATP-dependent) (EC 1.3.7.7): 3,8-divinyl protochlorophyllide a + reduced ferredoxin [iron-sulfur] cluster + ATP + H2O = chlorophyllide a2 + oxidized ferredoxin [iron-sulfur] cluster + ADP + phosphate
   note: natural substrates, generic, protein
   ids: MetaCyc RXN-17485
Gene names in square brackets are Swiss-Prot proteins with that EC number.